sangivamycin
Homo sapiens, Comparative Toxicogenomics Database, MeSH C005699

Effects on cell and tissue processes:
- sangivamycin inhibits the reaction [Dinoprostone results in increased cell population proliferation], in Bone and Bones, Cells (PMID 8889840)
